Trem2+Tyrobp
Organism: Mus musculus

Ligands in cell-cell communication lists:
Apoa1 (Apolipoprotein A-I): listed by CellChatDB v2; ApoA signalling; cell-cell contact; PMID 27477018
Apoa2 (Apolipoprotein A-II): listed by CellChatDB v2; ApoA signalling; cell-cell contact; PMID 27477017
Apob (Apolipoprotein B-100): listed by CellChatDB v2; ApoB signalling; cell-cell contact; PMID 27477016
Apoe (Apolipoprotein E): listed by CellChatDB v2; ApoE signalling; cell-cell contact; PMID 27477015
App (Amyloid-beta precursor protein): listed by CellChatDB v2; APP signalling; cell-cell contact; PMID 27477013